Gene cluster studied by experiment.
Organism: Azotobacter vinelandii
Genome: AF027499.1, 1-5575 
Loci: algGXLIV
Evidence: Northern Blot, gene deletion mutant and growth assay
PMID: 10352233

Genes in order:

algG, 1-99 (+): mannuronan C-5-epimerase
algX, 120-1571 (+): AlgX
algL, 1580-2704 (+): CAZyme, PL5_1
algI, 2897-4396 (+): transporter, TC 2.A.50.2.1
algV, 4409-5575 (+): AlgV

The entry described above is alginate biosynthesis locus of Azotobacter vinelandii (PUL0027).